ribose-phosphate diphosphokinase (Ribose-phosphate pyrophosphokinase, prs, UniProt P0A717)

Organism: Escherichia coli K-12
Cofactors: Magnesium, Phosphate
EC: 2.7.6.1

Reactions catalysed:
D-Ribose 5-phosphate + Adenosine triphosphate => Hydrogen Ion + Adenosine monophosphate + Phosphoribosyl pyrophosphate

Function:
Involved in magnesium ion binding. ATP + D-ribose 5-phosphate = AMP + 5-phospho- alpha-D-ribose 1-diphosphate.